Functional roles, each with the reactions it catalyses.

Glutamate--cysteine ligase (EC 6.3.2.2)
  rxn00646: ATP + L-Glutamate + L-Cysteine => ADP + Phosphate + H+ + gamma-Glutamylcysteine
Glutathione biosynthesis bifunctional protein gshF (EC 6.3.2.2)(EC 6.3.2.3)
  rxn00351: ATP + Glycine + gamma-Glutamylcysteine => ADP + Phosphate + GSH + H+
  rxn00646: ATP + L-Glutamate + L-Cysteine => ADP + Phosphate + H+ + gamma-Glutamylcysteine
Glutathione synthetase (EC 6.3.2.3)
  rxn00351: ATP + Glycine + gamma-Glutamylcysteine => ADP + Phosphate + GSH + H+
Predicted alternative glutathione synthetase (EC 6.3.2.3)
  rxn00351: ATP + Glycine + gamma-Glutamylcysteine => ADP + Phosphate + GSH + H+

The SEED subsystem above is Glutathione synthesis.
Class: Stress Response > Oxidative stress